Organism: Homo sapiens

Regulation collected from pathway and interaction resources:
- EGFR (Epidermal growth factor receptor) acts on [this gene product] [HINT, HPRD, IntAct, Lit-BM-17, PhosphoPoint, SPIKE; PMID 15557335, 24658140, 25402006, 31980649, 12771190, 15456872]
- SRC (Proto-oncogene tyrosine-protein kinase Src) inhibits [this gene product] [HINT, HPRD, HPRD-phos, IntAct, PhosphoPoint, PhosphoSite, REACH, SIGNOR, SPIKE, iPTMnet; PMID 15557335, 32917811, 30824759]
- PTK2B (Protein-tyrosine kinase 2-beta) acts on [this gene product] [HPRD, PhosphoPoint, SPIKE; PMID 15557335]
- YES1 (Tyrosine-protein kinase Yes) acts on [this gene product] [DOMINO, HPRD, PhosphoPoint, SPIKE; PMID 15557335]
- Signalling regulators without a cited paper, each activates [this gene product]: CD40LG, SCYL1, TNFRSF1B, TRAF2 [KEGG]; TNF [Wang]
- AR (Androgen receptor) regulates transcription of [this gene product] [HTRIdb; PMID 20610535]
- CTNNB1 (Catenin beta-1) represses transcription of [this gene product] [TFactS; PMID 16959035]
- FOXP3 (Forkhead box protein P3) regulates transcription of [this gene product] [HTRIdb; PMID 20554955]
- hsa-miR-15a-5p targets the mRNA of [this gene product] [miRecords; PMID 18362358]
- hsa-miR-16 targets the mRNA of [this gene product] [miRecords; PMID 18362358]
- Phosphorylation at Tyr319 by SRC [HPRD, KEA, REACH, SIGNOR; PMID 15557335, 30824759]
- Phosphorylation at Tyr324 by SRC [HPRD, PhosphoSite]
- Binding partners, no direction known: ALG2 [BioGRID, HINT, Lit-BM-17; PMID 18256029, 16004603, 17174262, 19520058, 20691033]; ATN1 [HPRD, SPIKE; PMID 9647693, 16713569]; CD2AP [ELM, HPRD, SPIKE; PMID 26296892, 17853893]; CEP55 [ELM, HINT, HPRD, IntAct, LMPID, Lit-BM-17, SPIKE; PMID 17853893, 18948538, 20176808, 17556548, 18940611, 26392564, 35271311, 25416956, 31515488, 37100772]; CHMP4A [DIP, HINT, HPRD, IntAct, KEGG, Lit-BM-17, SPIKE, Wang; PMID 18511562, 14505569, 14505570, 17350572, 18641129, 21191027, 12860994, 14583093, 14678797, 16189514]; CHMP4B [BioGRID, DIP, HINT, HPRD, IntAct, KEGG, Lit-BM-17, SPIKE, Wang; PMID 23895345, 18434552, 18511562, 21889351, 22484091, 12860994, 14678797, 17174262, 26496610, 14505570, 20929444, 26490116, 16189514]; CHMP4C [DIP, HINT, HPRD, IntAct, Lit-BM-17, SPIKE, Wang; PMID 18511562, 14505570, 14678797, 30181294, 21988832, 16189514]; FYN [IntAct, Lit-BM-17; PMID 22641034]; GRB2 [Lit-BM-17, SPIKE; PMID 20936779, 21988832]; HCK [HINT, IntAct, Lit-BM-17; PMID 20670214, 22641034]; LGALS3 [DIP, InnateDB, Lit-BM-17; PMID 19706535]; MAP1LC3A [SPIKE; PMID 20562859]; MAP1LC3B [SPIKE; PMID 20562859]; MVB12B [KEGG, Wang]; PDCD6 [DIP, ELM, HINT, HPRD, IntAct, Lit-BM-17, SPIKE; PMID 18940611, 10200558, 14999017, 19143629, 23924735, 9880530, 11883939, 12034747, 17196169, 18256029, 35271311, 31515488, 16189514]; [this gene product] [HINT, HPRD, Lit-BM-17; PMID 14505570, 16004603, 17350572, 18641129, 23726974, 26490116, 20929444]; RAMP3 [HPRD, SPIKE; PMID 16169070]; RNF11 [HPRD, SPIKE; PMID 15231748, 16189514]; SDCBP [ELM, Lit-BM-17; PMID 22660413]; SH3GL1 [HINT, HPRD, Lit-BM-17, SPIKE; PMID 12034747, 17350572, 25517094, 17428861, 21988832, 16189514]; SH3GL2 [HINT, HPRD, Lit-BM-17, SPIKE; PMID 12034747, 17174262, 17350572, 15456872, 16713569]; SH3GL3 [HPRD, SPIKE; PMID 12034747, 16713569]; SH3KBP1 [BioGRID, DOMINO, HINT, HPRD, LMPID, Lit-BM-17, SPIKE; PMID 10858458, 15557335, 15456872, 17174262, 18641129, 21191027, 12874286, 17428861]; TSG101 [HINT, HPRD, IntAct, LMPID, Lit-BM-17; PMID 14505569, 14505570, 14519844, 16004603, 17174262, 17229889, 17350572, 18641129, 32917811, 37219487, 17853893, 19520058, 19542561, 20929444]

Intercellular roles and location: extracellular, intracellular, secreted, tight junction
NetPath pathways: Epidermal growth factor receptor (EGFR); Tumor necrosis factor (TNF) alpha

Target: PDCD6IP
Identifier: Q8WUM4
Protein name: Programmed cell death 6-interacting protein